Organism: Homo sapiens
Source: OmniPath curated transcription factor targets

Targets, with the resources that list them (502):
- ABCA3: ENCODE-proximal
- ABCF3: ENCODE-proximal
- ABHD10: ENCODE-proximal
- ABHD4: ENCODE-proximal
- ABHD5: ENCODE-proximal
- ABL1: ENCODE-proximal
- ACAD9: ENCODE-proximal
- ACIN1: ARACNe-GTEx, DoRothEA, ENCODE-proximal, ReMap
- ACP1: ENCODE-proximal
- ACTN4: ENCODE-proximal
- ADAM10: ENCODE-proximal
- ADH6: ENCODE-distal
- ADI1 (acireductone dioxygenase 1): ENCODE-proximal
- AGER: ENCODE-proximal
- AHRR: ENCODE-distal
- AJUBA: ENCODE-proximal
- ALAS1: ENCODE-proximal
- ALG8: ENCODE-proximal
- ALKBH5: ENCODE-proximal
- AMACR: ENCODE-proximal
- AMZ2: ENCODE-proximal
- ANGEL2: ENCODE-proximal
- ANK1: ENCODE-distal
- ANKRD26: ENCODE-proximal
- ANKRD30BL: ENCODE-proximal
- AP3B1: ENCODE-proximal
- AP4S1: ENCODE-proximal
- APBA3 (amyloid beta precursor protein binding family A member 3): ENCODE-proximal
- APBB3: ENCODE-proximal
- APC: ENCODE-proximal
- APOH: ENCODE-distal
- ARF4: ENCODE-proximal
- ARHGAP5: ENCODE-proximal
- ARHGAP5-AS1: ENCODE-proximal
- ARMC6: DoRothEA, ENCODE-proximal, JASPAR, ReMap
- ARRDC1-AS1: ENCODE-proximal
- ARRDC3 (arrestin domain containing 3): DoRothEA, ENCODE-proximal, HOCOMOCO, ReMap
- ARSK: ENCODE-proximal
- ASNSD1: ENCODE-proximal
- ATP5ME: ENCODE-proximal
- ATP5PO: ENCODE-proximal
- ATP6V1D: ENCODE-proximal
- ATP6V1F: ENCODE-proximal
- ATPSCKMT: ENCODE-proximal
- AURKA: ENCODE-proximal
- BAGE: ENCODE-proximal
- BAGE2: ENCODE-proximal
- BAGE3: ENCODE-proximal
- BAGE4 (BAGE family member 4): ENCODE-proximal
- BAGE5: ENCODE-proximal
- BANP: ENCODE-proximal
- BCCIP: ENCODE-proximal
- BCR: ENCODE-proximal
- BIN2: ENCODE-distal
- BLOC1S4: ENCODE-proximal
- BRD2: ENCODE-proximal
- BRME1: ENCODE-proximal
- BTF3: ENCODE-proximal
- C11orf71: ENCODE-proximal
- C14orf119: ENCODE-proximal
- C1orf35: ENCODE-proximal
- C1orf50: ENCODE-proximal
- C2CD3: ENCODE-proximal
- C4orf46: ENCODE-proximal
- C6orf136: ENCODE-proximal
- C8orf48: ENCODE-proximal
- CACYBP: ENCODE-proximal
- CANT1: ENCODE-proximal
- CAPNS1: CollecTRI, DoRothEA, ExTRI, HOCOMOCO, ReMap, TRRUST; PMID 18234454
- CAPS (calcyphosine): ENCODE-distal
- CASP2: ENCODE-proximal
- CATSPERD (catsper channel auxiliary subunit delta): ENCODE-proximal
- CBLL1: ENCODE-proximal
- CBX5: DoRothEA, ENCODE-proximal, JASPAR, ReMap
- CCDC116: ENCODE-proximal
- CCDC12: DoRothEA, ENCODE-proximal, ReMap
- CCDC127: ENCODE-proximal
- CCNT2 (cyclin T2): ENCODE-proximal
- CCT3 (chaperonin containing TCP1 subunit 3): ENCODE-proximal
- CCT5: ENCODE-proximal
- CD7: ENCODE-distal
- CDC42: ENCODE-proximal
- CDC5L: ENCODE-proximal
- CDC7: ENCODE-proximal
- CENPBD1P (CENPB DNA-binding domain containing 1, pseudogene): ENCODE-proximal
- CENPU: ENCODE-proximal
- CEP104: ENCODE-proximal
- CEP170: ENCODE-proximal
- CEP20: ENCODE-proximal
- CEP250: ENCODE-proximal
- CFDP1: ENCODE-proximal
- CHCHD4: ENCODE-proximal
- CHMP2A: ENCODE-proximal
- CHTOP (chromatin target of PRMT1): ENCODE-proximal
- CISD1 (CDGSH iron sulfur domain 1): DoRothEA, ENCODE-proximal, ReMap
- CKLF: ENCODE-proximal
- CLASP1: DoRothEA, ENCODE-proximal, JASPAR, ReMap
- CLEC17A: ENCODE-distal
- CNST (consortin, connexin sorting protein): ENCODE-proximal
- COMMD8: ENCODE-proximal
- COP1: ENCODE-proximal
- COX17: CollecTRI, ENCODE-proximal, ExTRI, GEREDB; PMID 11997103
- COX6A1: CollecTRI, DoRothEA, ENCODE-proximal, ExTRI, GEREDB, TRRUST; PMID 10773445, 15276212
- CPNE1: ENCODE-proximal
- CRKL: ENCODE-proximal
- CRTC1: ARACNe-GTEx, DoRothEA, ENCODE-proximal, HOCOMOCO, JASPAR, ReMap
- CSDE1: ENCODE-proximal
- CSE1L: ENCODE-proximal
- CSNK1A1: ENCODE-proximal
- CSNK2B: ENCODE-proximal
- CSTF1: ENCODE-proximal
- CXCR4: CollecTRI, DoRothEA, ExTRI, GEREDB, TRRUST; PMID 10381170, 20068066
- CXorf38: ENCODE-proximal
- CYCS: CollecTRI, ENCODE-proximal, ExTRI, NTNU.Curated; PMID 12533512, 16908542, 17099248, 17273866, 2166701, 24250222
- CYRIB: ENCODE-proximal
- DAD1: ENCODE-proximal
- DAGLB: ENCODE-proximal
- DANCR: ENCODE-proximal
- DCAF8: ENCODE-proximal
- DEDD2: DoRothEA, ENCODE-proximal, JASPAR, ReMap
- DEMA1: ENCODE-proximal
- DFFB: ENCODE-proximal
- DHRS2: ENCODE-proximal
- DHX32: ENCODE-proximal
- DHX34: ENCODE-proximal
- DIDO1: ARACNe-GTEx, DoRothEA, ENCODE-proximal, ReMap
- DLD: ENCODE-proximal
- DLEU1: ENCODE-proximal
- DMKN: ENCODE-distal
- DNAJA3: ENCODE-proximal
- DNAJB9: ENCODE-proximal
- DNAJC28: ENCODE-proximal
- DPF2: ENCODE-proximal
- DSN1: ENCODE-proximal
- DTD2: ENCODE-proximal
- DTL: ENCODE-proximal
- DYNC2I1: ENCODE-proximal
- DYRK1B: ENCODE-proximal
- EED: ENCODE-proximal
- EEF1AKMT1: ENCODE-proximal
- EEF2: DoRothEA, ENCODE-proximal, ReMap
- EHMT1: DoRothEA, ENCODE-proximal, HOCOMOCO, JASPAR, ReMap
- EID1: ENCODE-proximal
- EID2: ENCODE-proximal
- EID2B: ENCODE-proximal
- EIF1: ENCODE-proximal
- EIF2S1: CollecTRI, ENCODE-proximal, ExTRI, NTNU.Curated; PMID 24250222
- EIF2S2: CollecTRI, ENCODE-proximal, ExTRI, NTNU.Curated; PMID 24250222
- EIF3E: ENCODE-proximal
- EIF5A: ENCODE-proximal
- ELOF1 (elongation factor 1): ENCODE-proximal
- ELP6: ENCODE-proximal
- EMC10: ENCODE-proximal
- EMC6: ENCODE-proximal
- ENDOG: ENCODE-proximal
- ENTPD6: ENCODE-proximal
- ERBB3: ENCODE-distal
- ERCC6: ENCODE-proximal
- ESS2: ENCODE-proximal
- ETFB: ENCODE-distal
- ETFDH: ENCODE-proximal
- EXOC8: ENCODE-proximal
- FADD: ENCODE-proximal
- FAHD2B: ENCODE-distal
- FAM120B: ENCODE-proximal
- FAM220A: ENCODE-proximal
- FAM222B: DoRothEA, ENCODE-proximal, HOCOMOCO, JASPAR, ReMap
- FAM24B: ENCODE-proximal
- FANK1: ENCODE-proximal
- FARSB: ENCODE-proximal
- FBXO31: DoRothEA, ENCODE-proximal, ReMap
- FGF21 (fibroblast growth factor 21): ENCODE-distal
- FIP1L1: ENCODE-proximal
- FMC1: ENCODE-proximal
- FMR1: CollecTRI, DoRothEA, DoRothEA-A, ExTRI, FANTOM4, HOCOMOCO, HTRI, HTRIdb, SIGNOR, TRRUST; PMID 11058604, 15175277, 16500891, 16886907, 18782566, 24250222, 9302255, 9328468
- FNBP4 (formin binding protein 4): ENCODE-proximal
- FXR2: CollecTRI, DoRothEA, ENCODE-proximal, FANTOM4, JASPAR, TRRUST; PMID 16886907
- FXYD3: ENCODE-distal
- GALNT3: CollecTRI, DoRothEA, TRRUST; PMID 10626815
- GATD3: ENCODE-proximal
- GEMIN2: ENCODE-proximal
- GGTLC2: ENCODE-distal
- GMCL1: ENCODE-proximal
- GNB1L: ENCODE-proximal
- GOLGA2: ENCODE-proximal
- GOPC: ENCODE-proximal
- GPATCH11: ENCODE-proximal
- GPBP1L1: ENCODE-proximal
- GPR132: ENCODE-distal
- GRB2: ENCODE-proximal
- GTF3A: ENCODE-proximal
- GTF3C1: ENCODE-proximal
- HBS1L: ENCODE-proximal
- HCST: ENCODE-distal
- HEATR5B: ENCODE-proximal
- HELQ: ENCODE-proximal
- HEMK2: ENCODE-proximal
- HINFP: ENCODE-proximal
- HINT1: ENCODE-proximal
- HNRNPA1: ENCODE-proximal
- HNRNPH1: ENCODE-proximal
- HNRNPH3: ENCODE-proximal
- HNRNPUL2: ENCODE-proximal
- HP1BP3: ENCODE-proximal
- HSH2D: ENCODE-distal
- IDE: CollecTRI, DoRothEA, ExTRI, TRRUST; PMID 22870279
- IFNAR1: ENCODE-proximal
- IFT172: ENCODE-proximal
- IL4I1: ENCODE-proximal
- ING1: DoRothEA, ENCODE-proximal, HOCOMOCO, ReMap
- INTS7: ENCODE-proximal
- IPO11 (importin 11): DoRothEA, ENCODE-proximal, ReMap
- IRGQ: ENCODE-proximal
- JMJD4 (jumonji domain containing 4): ENCODE-proximal
- KATNIP: ENCODE-proximal
- KCTD13: ENCODE-proximal
- KDM8: ENCODE-proximal
- KHDRBS1 (KH RNA binding domain containing, signal transduction associated 1): ENCODE-proximal
- KIF3A (kinesin family member 3A): ENCODE-proximal
- KIFAP3: ENCODE-proximal
- KRI1: ENCODE-proximal
- KRTCAP2: ENCODE-proximal
- KRTDAP: ENCODE-distal
- LDHA: ENCODE-proximal
- LIAT1: ENCODE-proximal
- LINS1 (lines homolog 1): ENCODE-proximal
- LRRC27: ENCODE-proximal
- LSM7 (LSM7 homolog, U6 small nuclear RNA and mRNA degradation associated): ENCODE-proximal
- LSR: ENCODE-distal
- LYPLA1: ENCODE-proximal
- MAN1B1: ENCODE-proximal
- MAP1LC3B: DoRothEA, ENCODE-proximal, ReMap
- MAP2K7: ENCODE-proximal
- MAPK1: ENCODE-proximal
- MAPKAP1: ENCODE-proximal
- MBD1: ENCODE-proximal
- MCRS1 (microspherule protein 1): ENCODE-proximal
- MEGF8: ENCODE-proximal
- MINK1: ENCODE-proximal
- MIS18A: ENCODE-proximal
- MKNK1: ENCODE-proximal
- MKNK2: DoRothEA, ENCODE-proximal, ReMap
- MLH3: ENCODE-proximal
- MLST8: ENCODE-proximal
- MOK: ENCODE-proximal
- MORN5: ENCODE-proximal
- MPC2: ENCODE-proximal
- MRPL17: ENCODE-proximal
- MRPL24: ENCODE-proximal
- MRPL32: ENCODE-proximal
- MRPL34: DoRothEA, ENCODE-proximal, JASPAR, ReMap
- MRPL40: ENCODE-proximal
- MRPL45: ENCODE-proximal
- MRPL54: ENCODE-proximal
- MRPS18B: ENCODE-proximal
- MRPS18C: ENCODE-proximal
- MRS2: ENCODE-proximal
- MTCH2: ENCODE-proximal
- MTG1: ENCODE-proximal
- MTHFSD: ENCODE-proximal
- MTTP (microsomal triglyceride transfer protein): ENCODE-distal
- MYCBP: ENCODE-proximal
- MYCBP2: DoRothEA, ENCODE-proximal, ReMap
- MYPOP: ENCODE-proximal
- NAGK: ENCODE-proximal
- NANP: ENCODE-proximal
- NAPG: ENCODE-proximal
- NAT9: ENCODE-proximal
- NBPF1: ENCODE-proximal
- NCAPD3: ENCODE-proximal
- NDEL1: ENCODE-proximal
- NDUFA3: ENCODE-proximal
- NDUFA6 (NADH:ubiquinone oxidoreductase subunit A6): ENCODE-proximal
- NDUFA8: ENCODE-proximal
- NFS1: ENCODE-proximal
- NFYA: ENCODE-proximal
- NKD1: ENCODE-distal
- NLE1: ENCODE-proximal
- NOB1: ENCODE-proximal
- NOTUM: ENCODE-distal
- NPM1: ENCODE-proximal
- NPRL3: ENCODE-proximal
- NQO1: CollecTRI, DoRothEA, ExTRI, TRRUST; PMID 11035254, 8962164
- NR1D1: ENCODE-proximal
- NUDCD2: ENCODE-proximal
- NUP107: ENCODE-proximal
- NUP214: ENCODE-proximal
- NUP50: ENCODE-proximal
- NUP62: ENCODE-proximal
- OARD1: ENCODE-proximal
- OCIAD1: ENCODE-proximal
- OGA: ENCODE-proximal
- OPA1 (OPA1 mitochondrial dynamin like GTPase): ENCODE-proximal
- OSER1 (oxidative stress responsive serine rich 1): ENCODE-proximal
- P3H1: ENCODE-proximal
- PAAT: ENCODE-proximal
- PABIR1: ENCODE-proximal
- PAGR1: ENCODE-proximal
- PAM16: ENCODE-proximal
- PAPOLA: ENCODE-proximal
- PARD6B: ENCODE-proximal
- PARK7: ENCODE-proximal
- PATL1: ENCODE-proximal
- PCIF1: DoRothEA, ENCODE-proximal, HOCOMOCO, ReMap
- PDCD6IP: ENCODE-proximal
- PDCL3: ENCODE-proximal
- PDE4DIP: ENCODE-proximal
- PDRG1: ENCODE-proximal
- PELI1: ENCODE-proximal
- PFKFB4: ENCODE-proximal
- PGAM1: ENCODE-proximal
- PGP (phosphoglycolate phosphatase): ENCODE-proximal
- PHF12: ENCODE-proximal
- PHF23: ENCODE-proximal
- PI4KA: ENCODE-proximal
- PIP5K1A: ENCODE-proximal
- PITPNB: ENCODE-proximal
- PLK4: ENCODE-proximal
- PMF1: ENCODE-proximal
- PNN: ENCODE-proximal
- POFUT2: ENCODE-proximal
- POLA2 (DNA polymerase alpha 2, accessory subunit): ENCODE-proximal
- POLH: ENCODE-proximal
- POLR2I: ENCODE-proximal
- POU2F1: ENCODE-proximal
- PPA1: ENCODE-proximal
- PPME1: ENCODE-proximal
- PPP1CB (protein phosphatase 1 catalytic subunit beta): ENCODE-proximal
- PPP1R10: ENCODE-proximal
- PPP2CA: ENCODE-proximal
- PPP2R3B: ENCODE-proximal
- PRAME: ENCODE-proximal
- PRDX3 (peroxiredoxin 3): CollecTRI, DoRothEA, ExTRI, TRRUST; PMID 21051700
- PRDX5: CollecTRI, DoRothEA, ExTRI, HOCOMOCO, TRRUST; PMID 21051700
- PREB: ENCODE-proximal
- PRELID3B (PRELI domain containing 3B): ENCODE-proximal
- PRMT2: ENCODE-proximal
- PROM2: ENCODE-distal
- PSMA2: ENCODE-proximal
- PSMA6: ENCODE-proximal
- PTCD3: ENCODE-proximal
- PTTG1IP: DoRothEA, ENCODE-proximal, HOCOMOCO, ReMap
- PUDP: DoRothEA, ENCODE-proximal, HOCOMOCO, ReMap
- RAB14: DoRothEA, ENCODE-proximal, ReMap
- RAB18: ENCODE-proximal
- RAB1B: ENCODE-proximal
- RAB35: ENCODE-proximal
- RAB36: ENCODE-proximal
- RABIF: ENCODE-proximal
- RAD21: ENCODE-proximal
- RAD23A: ENCODE-proximal
- RALGAPB: ENCODE-proximal
- RANBP3: ENCODE-proximal
- RASAL3: ENCODE-distal
- RBM12: ENCODE-proximal
- RBM12B: ENCODE-proximal
- RBM39: ENCODE-proximal
- RBM7: ENCODE-proximal
- RCC1: DoRothEA, ENCODE-proximal, ReMap
- RHOA: ENCODE-proximal
- RIOK2: ENCODE-proximal
- RNF149: ENCODE-proximal
- ROMO1: ENCODE-proximal
- RPL13A: ENCODE-proximal
- RPL14: ENCODE-proximal
- RPL36: DoRothEA, ENCODE-proximal, ReMap
- RPP38: ENCODE-proximal
- RPP38-DT: ENCODE-proximal
- RPS29: DoRothEA, ENCODE-proximal, ReMap
- RPS6KB1: ENCODE-proximal
- RRP1: ENCODE-proximal
- RSPH14: DoRothEA, ENCODE-proximal, HOCOMOCO, JASPAR, ReMap
- RSRP1 (arginine and serine rich protein 1): DoRothEA, ENCODE-proximal, HOCOMOCO, ReMap
- RTL10: ENCODE-proximal
- RTN3: ENCODE-proximal
- RXRB (retinoid X receptor beta): ENCODE-proximal
- SAFB: ENCODE-proximal
- SAFB2: ENCODE-proximal
- SAMHD1: ENCODE-proximal
- SAMTOR (S-adenosylmethionine sensor upstream of mTORC1): ENCODE-proximal
- SARS1: ENCODE-proximal
- SAYSD1 (SAYSVFN motif domain containing 1): ENCODE-proximal
- SBSN: ENCODE-distal
- SCAF11: ENCODE-proximal
- SCFD1: ENCODE-proximal
- SDF2L1: ENCODE-proximal
- SDHA (succinate dehydrogenase complex flavoprotein subunit A): ENCODE-proximal
- SDHB: CollecTRI, DoRothEA, TRRUST; PMID 9492280
- SDR39U1: ENCODE-proximal
- SELENOI: ENCODE-proximal
- SELENOT: ENCODE-proximal
- SEPTIN2: ENCODE-proximal
- SGTA: ENCODE-proximal
- SHMT2: ENCODE-proximal
- SINHCAF: ENCODE-proximal
- SKIC3: ENCODE-proximal
- SLC2A11: ENCODE-proximal
- SLC35A4: ENCODE-proximal
- SLC38A12: DoRothEA, ENCODE-proximal, HOCOMOCO, ReMap
- SLC39A5: ENCODE-distal
- SLC39A7 (solute carrier family 39 member 7): ENCODE-proximal
- SLC3A2: DoRothEA, ENCODE-proximal, ReMap
- SLC46A1: CollecTRI, DoRothEA, ExTRI, SIGNOR, TRRUST; PMID 20724482
- SLX4: ENCODE-proximal
- SMAD4: DoRothEA, ENCODE-proximal, ORegAnno; PMID 21421563
- SMARCA4: ENCODE-proximal
- SMARCC1 (SWI/SNF related BAF chromatin remodeling complex subunit C1): ENCODE-proximal
- SMG9: ENCODE-proximal
- SMIM11: ENCODE-proximal
- SNAP29: ENCODE-proximal
- SNHG12: ENCODE-proximal
- SNRNP70: ENCODE-proximal
- SNRPN: CollecTRI, DoRothEA, ExTRI, TRRUST; PMID 16116039
- SPAST: CollecTRI, DoRothEA, NTNU.Curated, SIGNOR, TRRUST; PMID 22574173
- SPC24: ENCODE-proximal
- SPEN: ENCODE-proximal
- SPI1: ENCODE-distal
- SPPL2B: ENCODE-proximal
- SPRTN: ENCODE-proximal
- SPRY4: ENCODE-proximal
- SRP54: ENCODE-proximal
- SRRM1: ENCODE-proximal
- SRSF1: DoRothEA, ENCODE-proximal, ReMap
- SRSF10: ENCODE-proximal
- STRN3: ENCODE-proximal
- SUGP2 (SURP and G-patch domain containing 2): DoRothEA, ENCODE-proximal, JASPAR, ReMap
- SULT2A1 (sulfotransferase family 2A member 1): ENCODE-distal
- SUMF2: ENCODE-proximal
- SWI5 (SWI5 homologous recombination repair protein): ENCODE-proximal
- SYNGR4: ENCODE-proximal
- SYS1 (SYS1 golgi trafficking protein): ENCODE-proximal
- TAOK2: ENCODE-proximal
- TASOR2: ENCODE-proximal
- TAX1BP3 (Tax1 binding protein 3): ENCODE-proximal
- TBC1D5: ENCODE-proximal
- TCTA: ENCODE-proximal
- TFB2M: CollecTRI, ENCODE-proximal, ExTRI, SIGNOR; PMID 15684387
- TFEB: ENCODE-distal
- THAP5: ENCODE-proximal
- THAP7: ENCODE-proximal
- THOP1: ENCODE-proximal
- TIA1: ENCODE-proximal
- TM9SF2: ENCODE-proximal
- TMED4: ENCODE-proximal
- TMEM141: ENCODE-proximal
- TMEM143: ENCODE-proximal
- TMEM209: ENCODE-proximal
- TMEM250: ENCODE-proximal
- TMEM43: ENCODE-proximal
- TMX1 (thioredoxin related transmembrane protein 1): ENCODE-proximal
- TOLLIP: ENCODE-proximal
- TOMM20: ENCODE-proximal
- TOMM34: CollecTRI, DoRothEA, ExTRI, TRRUST; PMID 18364745, 24250222
- TOP1: ENCODE-proximal
- TPM1: ENCODE-distal
- TPR: ENCODE-proximal
- TRAPPC6B: ENCODE-proximal
- TRIM37 (tripartite motif containing 37): ENCODE-proximal
- TRMO: ENCODE-proximal
- TSEN2: ENCODE-proximal
- TSLIG3A (tRNA splicing ligase complex subunit 3A): ENCODE-proximal
- TUBD1: ENCODE-proximal
- TXNL1 (thioredoxin like 1): ENCODE-proximal
- U2AF2: DoRothEA, ENCODE-proximal, JASPAR, ReMap
- UBE2V1: DoRothEA, ENCODE-proximal, ReMap
- UBN2: ENCODE-proximal
- UNC45B: ENCODE-proximal
- UROS: ENCODE-proximal
- USO1: CollecTRI, ENCODE-proximal, ExTRI; PMID 14522081
- USP21: ENCODE-proximal
- UTP18: ENCODE-proximal
- VDAC3: ENCODE-proximal
- VPS26B: ENCODE-proximal
- VPS26C: ENCODE-proximal
- VRK3: ENCODE-proximal
- WDR18: DoRothEA, ENCODE-proximal, ReMap
- WDR4: ENCODE-proximal
- WIPI2: ENCODE-proximal
- XPO5: ENCODE-proximal
- XRCC2: ENCODE-proximal
- XRCC5: DoRothEA, ENCODE-proximal, ReMap
- YDJC: ENCODE-proximal
- YEATS4: ENCODE-proximal
- ZBED11: ENCODE-proximal
- ZBTB17: DoRothEA, ENCODE-proximal, HOCOMOCO, ReMap
- ZC3H8: ENCODE-proximal
- ZEB2: ENCODE-proximal
- ZMYM4: ENCODE-proximal
- ZNF12: ENCODE-proximal
- ZNF248: ENCODE-proximal
- ZNF280A: ENCODE-proximal
- ZNF280B: ENCODE-proximal
- ZNF473: ENCODE-proximal
- ZNF483: ENCODE-proximal
- ZNF526: ENCODE-proximal
- ZNF542P: ENCODE-proximal
- ZNF576 (zinc finger protein 576): ENCODE-proximal
- ZNF595: ENCODE-proximal
- ZNF652: ENCODE-proximal
- ZNF718: ENCODE-proximal
- ZNF74: ENCODE-proximal
- ZNFX1: ENCODE-proximal

Transcription factor: NRF1 (nuclear respiratory factor 1)
